MNXR177809: trehalose-cis-keto-mono-mycolate O-mycolyltransferase

Reaction: alpha,alpha-trehalose (MNXM1364185) + arabinogalactan-cis-keto-mycolate (MNXM491558) = a mycobacterial arabinogalactan (MNXM6334) + trehalose-cis-keto-mono-mycolate (MNXM7828)
Not balanced or not checked.
Compounds:
- alpha,alpha-trehalose (MNXM1364185; chebi:16551), C12H22O11, charge 0, SMILES OC[C@H]1O[C@H](O[C@H]2O[C@H](CO)[C@@H](O)[C@H](O)[C@H]2O)[C@H](O)[C@@H](O)[C@@H]1O
- arabinogalactan-cis-keto-mycolate (MNXM491558; seedM:cpd26575), C91H175O8*, charge 0, SMILES [*]O[C@@H]1O[C@H](COC(=O)C(CCCCCCCCCCCCCCCCCCCCCCCC)[C@H](O)CCCCCCCCCCCCCCCCCCCC2CC2CCCCCCCCCCCCCCCCC(=O)C(C)CCCCCCCCCCCCCCCCCC)[C@@H](O)[C@@H]1O
- a mycobacterial arabinogalactan (MNXM6334; metacycM:Mycobacterial-Arabinogalactans), C5H9O5*, charge 0, SMILES [*]O[C@@H]1O[C@H](CO)[C@@H](O)[C@@H]1O
- trehalose-cis-keto-mono-mycolate (MNXM7828; metacycM:CPD1G-1353), C98H188O14, charge 0, SMILES CCCCCCCCCCCCCCCCCCCCCCCCC(C(=O)OC[C@H]1O[C@H](O[C@H]2O[C@H](CO)[C@@H](O)[C@H](O)[C@H]2O)[C@H](O)[C@@H](O)[C@@H]1O)[C@H](O)CCCCCCCCCCCCCCCCCCCC1CC1CCCCCCCCCCCCCCCCC(=O)C(C)CCCCCCCCCCCCCCCCCC
EC numbers: 2.3.1.-

The same reaction in each source database:
- ModelSEED rxn26575 (trehalose-cis-keto-mono-mycolate O-mycolyltransferase; RXN1G-1636.c): trehalose-cis-keto-mono-mycolate + Mycobacterial-Arabinogalactans = TRHL + arabinogalactan-cis-keto-mycolate
